Chondroitin-sulfates (cpd26723) in ModelSEED biochemistry

formula C14H18NO18R2S2, charge -3; SMILES *O[C@@H]1O[C@H](CO)[C@H](OS(=O)(=O)[O-])[C@H](O[C@@H]2O[C@H](C(=O)[O-])[C@@H](O*)[C@H](O)[C@H]2OS(=O)(=O)[O-])[C@H]1NC(C)=O

Synonyms: chondroitin; chondroitin sulfate

MetaCyc Chondroitin-sulfates

Consumed in:
- H2O + Chondroitin-sulfates <=> Chondroitin-sulfate-disaccharides (rxn21996, EC 3.2.1.35)
- Chondroitin-sulfates <=> Sulfate + Glucuronate + N-Acetyl-beta-D-galactosamine (rxn41604)